Organism: Homo sapiens

Regulation collected from pathway and interaction resources:
1. FOXP3 (Forkhead box protein P3) regulates transcription of [this gene product] [HTRIdb; PMID 20554955]
2. MYC (Myc proto-oncogene protein) induces transcription of [this gene product] [DoRothEA-A, HTRI, HTRIdb, RegNetwork, TRED, DoRothEA confidence A; PMID 12747840]
3. hsa-miR-145 targets the mRNA of [this gene product] [miRTarBase, miRecords, ncRDeathDB; PMID 19915607]
4. hsa-miR-145-3p targets the mRNA of [this gene product] [ncRDeathDB; PMID 19915607]
5. Binding partners, no direction known: AP1G1 [HINT, HPRD; PMID 12429846, 15758025]; AP2A1 [HINT, HPRD; PMID 12429846, 33961781]; AP2B1 [HINT, HPRD; PMID 12429846, 35044719]; BMP2K [HINT, IntAct; PMID 33961781, 35452674]; CLTC [HINT, HPRD; PMID 12429846, 12538641, 26496610]; GABARAPL1 [SPIKE; PMID 20562859]; GGA2 [BioGRID, HINT, HPRD; PMID 12213833, 12429846, 33961781]; MAP1LC3A [SPIKE; PMID 20562859]; MAP1LC3B [SPIKE; PMID 20562859]; VTI1B [HINT, IntAct; PMID 18033301, 29997244, 33961781]

Intercellular roles and location: intracellular
NetPath pathways: Fibroblast growth factor-1 (FGF1)

Target: CLINT1
Identifier: Q14677
Protein name: Clathrin interactor 1